# Mentha oil (JP19)
KEGG drug D06461

Properties
Source: Mentha arvensis
Component: l-Menthol, (-)-Menthyl acetate, l-Menthone, 1,8-cineole, beta-caryophyllene, Isomenthone, Germacrene-D, Piperitone, Pulegone, alpha-Pinene, d-Limonene

Efficacy
Pharmaceutic aid (flavor)

Classification
Therapeutic category of drugs in Japan > 7  Agents not mainly for therapeutic purpose > 71  Dispensing medicines > 714  Flavorings, deodorants, coloring agents > 7149  Others
Classification of Japanese OTC drugs > Agents for integumentary system > 57 Analgesic, antipruritic, astringent, and anti-inflammatory remedies (incl. gel patches)
Risk category of Japanese OTC drugs > Third-class OTC drugs > Crude drugs > Mentha oil
Crude drugs > Dicot plants: asterids > Lamiaceae (mint family)
Drugs listed in the Japanese Pharmacopoeia > Crude drugs

Comment
Lamiaceae (mint family) Mentha arvensis aerial part oil
Major component: l-Menthol
Therapeutic category: 7149
Product: D06461<JP>
Product (mixture): D10746<JP>

Cross-references
CAS: 68917-18-0
PubChem: 47208117
